Curated chemical-gene interactions, Comparative Toxicogenomics Database
Organism: Rattus norvegicus

Interactions in context:
- the compound inhibits the reaction [[Oxygen co-treated with Glucose deficiency] results in increased expression of CAPN1 protein] (PMID 24726522)
- N-(2-(4-bromocinnamylamino)ethyl)-5-isoquinolinesulfonamide inhibits the reaction [[Oxygen co-treated with Glucose deficiency co-treated with the compound] results in increased phosphorylation of CREB1 protein] (PMID 24726522)
- [Oxygen co-treated with Glucose deficiency co-treated with the compound] results in increased phosphorylation of CREB1 protein (PMID 24726522)
- the compound inhibits the reaction [[Oxygen co-treated with Glucose deficiency] results in decreased expression of PRKAR2B protein] (PMID 24726522)
- N-(2-(4-bromocinnamylamino)ethyl)-5-isoquinolinesulfonamide inhibits the reaction [[Oxygen co-treated with Glucose deficiency co-treated with the compound] results in increased expression of SLC2A3 protein] (PMID 24726522)
- [Oxygen co-treated with Glucose deficiency co-treated with the compound] results in increased expression of SLC2A3 protein (PMID 24726522)

Effects on cell and tissue processes:
- the compound inhibits the reaction [[Oxygen co-treated with Glucose deficiency] results in increased apoptotic process], in Hippocampus, Neurons, Cells, Cultured (PMID 24726522)
- the compound results in decreased apoptotic process, in Cerebral Cortex (PMID 24726522)
- the compound results in decreased apoptotic process, in Hippocampus (PMID 24726522)
- N-(2-(4-bromocinnamylamino)ethyl)-5-isoquinolinesulfonamide inhibits the reaction [the compound inhibits the reaction [[Oxygen co-treated with Glucose deficiency] results in increased apoptotic process]], in Hippocampus, Neurons, Cells, Cultured (PMID 24726522)
- the compound inhibits the reaction [[Oxygen co-treated with Glucose deficiency] results in increased calcium ion import], in Hippocampus, Neurons, Cells, Cultured (PMID 24726522)
- the compound inhibits the reaction [[Oxygen co-treated with Glucose deficiency] results in decreased cell population proliferation], in Hippocampus, Neurons, Cells, Cultured (PMID 24726522)
- N-(2-(4-bromocinnamylamino)ethyl)-5-isoquinolinesulfonamide inhibits the reaction [the compound inhibits the reaction [[Oxygen co-treated with Glucose deficiency] results in decreased cell population proliferation]], in Hippocampus, Neurons, Cells, Cultured (PMID 24726522)
- N-(2-(4-bromocinnamylamino)ethyl)-5-isoquinolinesulfonamide inhibits the reaction [[Oxygen co-treated with Glucose deficiency co-treated with the compound] results in increased glucose import], in Hippocampus, Neurons, Cells, Cultured (PMID 24726522)
- [Oxygen co-treated with Glucose deficiency co-treated with the compound] results in increased glucose import, in Hippocampus, Neurons, Cells, Cultured (PMID 24726522)

Compound: 2-(4-methoxyphenyl)ethyl-2-acetamido-2-deoxyglucopyranoside (MeSH C000589286)
